Reaction: hydrogenselenide = L-selenocysteine
Not balanced or not checked.
Compounds:
- hydrogenselenide (MNXM1368697; chebi:29317), HSe, charge -1, SMILES [H][Se-]
- L-selenocysteine (MNXM732923; chebi:57843), C3H7NO2Se, charge 0, SMILES [NH3+][C@@H](C[SeH])C(=O)[O-]

The same reaction in each source database:
- ModelSEED: Selenide = Selenocysteine

Names: RXN-11040.c

Source identifiers: ModelSEED rxn28171
MetaNetX MNXR178217
